# L-arabinonate hydro-lyase
KEGG reaction R02522

[Equation]
L-Arabinonate <=> 2-Dehydro-3-deoxy-L-arabinonate + H2O

[Compounds]
H2O (C00001, H2O)
L-Arabinonate (C00545, C5H10O6)
2-Dehydro-3-deoxy-L-arabinonate (C00684, C5H8O5)

[Substrate-product pairs]
L-Arabinonate / 2-Dehydro-3-deoxy-L-arabinonate (RC00543)

[Pathways]
Ascorbate and aldarate metabolism (map00053)
Metabolic pathways (map01100)

[Enzymes]
L-arabinonate dehydratase (EC 4.2.1.25)

[Orthologs]
L-arabonate dehydrase (araC, K13875)

[Cross-references]
RHEA: 20971
